Type: protein
Organism: Homo sapiens

Curated causal relations that act on it:
1. NEDD4 (E3 ubiquitin-protein ligase NEDD4) destabilizes [this protein] by polyubiquitination; target modified by phosphorylation:Thr1855.
  Evidence (PMID 22768111; Homo sapiens): We find that [this protein] interacts with an E3 ubiquitin ligase, neural precursor cell expressed developmentally down-regulated protein 4 (Nedd4) in developing kidney. Phosphorylation of [this protein] at Thr-1859 and Ser-1962 by the cyclin-dependent kinases (CDKs) enhances the interaction of [this protein] with Nedd4. Nedd4 polyubiquitinates [this protein] and thereby promotes degradation of [this protein] via the ubiquitin-proteasome pathway.
2. NEDD4 (E3 ubiquitin-protein ligase NEDD4) destabilizes [this protein] by ubiquitination.
  Evidence (PMID 22768111; Homo sapiens): Nedd4 polyubiquitinates [this protein] and thus targets it for degradation via the ubiquitin-proteasome pathway.

Regulated entity: KIF26B
Identifier: Q2KJY2
Protein name: Kinesin-like protein KIF26B